Ubiquinone biosynthesis, prokaryotes, chorismate (+ polyprenyl-PP) => ubiquinol
KEGG module M00117
Class: Pathway modules > Metabolism of cofactors and vitamins > Cofactor and vitamin metabolism

## Reaction steps
(1) Chorismate => 4-Hydroxybenzoate. 4-Hydroxybenzoate + Pyruvate <=> Chorismate (R01302, EC 4.1.3.40); catalysed by chorismate lyase (ubiC, K03181), chorismate lyase / 3-hydroxybenzoate synthase (xanB2, K18240). Genes: E. coli ubiC.
(2) 4-Hydroxybenzoate + all-trans-Polyprenyl diphosphate => 4-Hydroxy-3-polyprenylbenzoate. all-trans-Polyprenyl diphosphate + 4-Hydroxybenzoate <=> 4-Hydroxy-3-polyprenylbenzoate + Diphosphate (R05000, EC 2.5.1.39); catalysed by 4-hydroxybenzoate polyprenyltransferase (ubiA, K03179). Genes: E. coli ubiA.
(3) 4-Hydroxy-3-polyprenylbenzoate => 2-Polyprenylphenol. 2-Polyprenylphenol + CO2 <=> 4-Hydroxy-3-polyprenylbenzoate (R04985, EC 4.1.1.98); catalysed by 4-hydroxy-3-polyprenylbenzoate decarboxylase (ubiD, K03182), flavin prenyltransferase (ubiX, bsdB, K03186). Genes: budding yeast PAD1; E. coli ubiD, ubiX.
(4) 2-Polyprenylphenol => 2-Polyprenyl-6-hydroxyphenol. 2-Polyprenylphenol + NADPH + H+ + Oxygen <=> 2-Polyprenyl-6-hydroxyphenol + NADP+ + H2O (R08768, EC 1.14.13.240, 1.14.13.-); catalysed by 2-polyprenylphenol 6-hydroxylase (ubiI, K18800). Genes: E. coli ubiI.
(5) 2-Polyprenyl-6-hydroxyphenol => 2-Polyprenyl-6-methoxyphenol. 2-Polyprenyl-6-hydroxyphenol + S-Adenosyl-L-methionine <=> 2-Polyprenyl-6-methoxyphenol + S-Adenosyl-L-homocysteine (R08769, EC 2.1.1.222); catalysed by 2-polyprenyl-6-hydroxyphenyl methylase / 3-demethylubiquinone-9 3-methyltransferase (ubiG, K00568). Genes: E. coli ubiG.
(6) 2-Polyprenyl-6-methoxyphenol => 2-Methoxy-6-all-trans-polyprenyl-1,4-benzoquinol. 2-Polyprenyl-6-methoxyphenol + Oxygen <=> 2-Methoxy-6-all-trans-polyprenyl-1,4-benzoquinol + H2O (R12658, EC 1.14.13.-); catalysed by 2-octaprenyl-6-methoxyphenol hydroxylase (ubiH, K03185). Genes: E. coli ubiH.
(7) 2-Methoxy-6-all-trans-polyprenyl-1,4-benzoquinol => 5-Methoxy-2-methyl-3-(all-trans-polyprenyl)benzene-1,4-diol. S-Adenosyl-L-methionine + 2-Methoxy-6-all-trans-polyprenyl-1,4-benzoquinol <=> S-Adenosyl-L-homocysteine + 5-Methoxy-2-methyl-3-(all-trans-polyprenyl)benzene-1,4-diol (R09737, EC 2.1.1.201); catalysed by demethylmenaquinone methyltransferase / 2-methoxy-6-polyprenyl-1,4-benzoquinol methylase (ubiE, K03183). Genes: E. coli ubiE.
(8) 5-Methoxy-2-methyl-3-(all-trans-polyprenyl)benzene-1,4-diol => 3-Demethylubiquinol. 5-Methoxy-2-methyl-3-(all-trans-polyprenyl)benzene-1,4-diol + Reduced acceptor + Oxygen <=> 3-Demethylubiquinol + Acceptor + H2O (R12067, EC 1.14.99.60); catalysed by 3-demethoxyubiquinol 3-hydroxylase (ubiF, K03184), 3-demethoxyubiquinol 3-hydroxylase (coq7, K06134). Genes: human COQ7; budding yeast CAT5; E. coli ubiF.
(9) 3-Demethylubiquinol => Ubiquinol. S-Adenosyl-L-methionine + 3-Demethylubiquinol <=> S-Adenosyl-L-homocysteine + Ubiquinol (R12657, EC 2.1.1.64); catalysed by 2-polyprenyl-6-hydroxyphenyl methylase / 3-demethylubiquinone-9 3-methyltransferase (ubiG, K00568). Genes: E. coli ubiG.

## Required orthologs, block by block
(1) chorismate lyase (ubiC, K03181) or chorismate lyase / 3-hydroxybenzoate synthase (xanB2, K18240)
(2) 4-hydroxybenzoate polyprenyltransferase (ubiA, K03179)
(3) complex of 4-hydroxy-3-polyprenylbenzoate decarboxylase (ubiD, K03182) + flavin prenyltransferase (ubiX, bsdB, K03186)
(4) 2-polyprenylphenol 6-hydroxylase (ubiI, K18800)
(5) 2-polyprenyl-6-hydroxyphenyl methylase / 3-demethylubiquinone-9 3-methyltransferase (ubiG, K00568)
(6) 2-octaprenyl-6-methoxyphenol hydroxylase (ubiH, K03185)
(7) demethylmenaquinone methyltransferase / 2-methoxy-6-polyprenyl-1,4-benzoquinol methylase (ubiE, K03183)
(8) 3-demethoxyubiquinol 3-hydroxylase (ubiF, K03184) or 3-demethoxyubiquinol 3-hydroxylase (coq7, K06134)

## Logical definition
(K03181,K18240) K03179 K03182+K03186 K18800 K00568 K03185 K03183 (K03184,K06134)

## Organisms with the complete set
- 1786 genomes: Bacteria 1786
- Including Escherichia coli K-12 MG1655

## Pathways
- Ubiquinone and other terpenoid-quinone biosynthesis (map00130)
- Metabolic pathways (map01100)
- Biosynthesis of secondary metabolites (map01110)
- Biosynthesis of cofactors (map01240)

## References
- Aussel L et al. Biosynthesis and physiology of coenzyme Q in bacteria. Biochim Biophys Acta 1837:1004-11 (2014) doi:10.1016/j.bbabio.2014.01.015
